MNXR161897: Phospholipid: diacylglycerol acyltransferase (16:0/20:5(5Z,8Z,11Z,14Z,17Z)/20:4(5Z,8Z,11Z,14Z))

Reaction: 1,2-Diacyl-sn-glycerol(16:0/20:5(5Z,8Z,11Z,14Z,17Z)) + Phosphatidylethanolamine(20:5(5Z,8Z,11Z,14Z,17Z)/20:4(5Z,8Z,11Z,14Z)) = 1-20:5(5Z,8Z,11Z,14Z,17Z)-2-lysophosphatidylethanolamine + Triacylglycerol (16:0/20:5(5Z,8Z,11Z,14Z,17Z)/20:4(5Z,8Z,11Z,14Z))
Not balanced or not checked.

The same reaction in each source database:
- BiGG PLDAGAT_PALM_EPA_ARA_PE_15_c (Phospholipid: diacylglycerol acyltransferase (16:0/20:5(5Z,8Z,11Z,14Z,17Z)/20:4(5Z,8Z,11Z,14Z))): 1-20:5(5Z,8Z,11Z,14Z,17Z)-2-lysophosphatidylethanolamine + Triacylglycerol (16:0/20:5(5Z,8Z,11Z,14Z,17Z)/20:4(5Z,8Z,11Z,14Z)) = 1,2-Diacyl-sn-glycerol(16:0/20:5(5Z,8Z,11Z,14Z,17Z)) + Phosphatidylethanolamine(20:5(5Z,8Z,11Z,14Z,17Z)/20:4(5Z,8Z,11Z,14Z))
